De novo pyrimidine synthesis is necessary for intestinal colonization of Salmonella Typhimurium in chicks
De novo pyrimidine synthesis is necessary for intestinal colonization of Salmonella Typhimurium in chicks. Hee-Jeong Yang, et al. PLoS One. 2017;12(10):e0183751. PMC5644981, F1

(A) Genetic context of pyrE (STM3733) in Salmonella Typhimurium. (B) De novo pyrimidine synthesis and salvage pathways in bacteria. Pathways that produce UMP, the precursor of all pyrimidines, are shown. The six steps of the de novo pyrimidine biosynthesis pathway and their corresponding enzymes, genes in parentheses are shown. Double arrowheads indicate that the activity is capable of both conversions.

Candidate Homo sapiens genes, from OCR of the figure and alias matching: SLC25A1, OMP, UPP1, EMP1
